Organism: Homo sapiens
Source: CORUM
Cell line: HeLa cells; transfected 293T cells
Purification: coimmunoprecipitation
Reference: PMID 10716937

Subunits (3):
- CCNB1 (cyclin B1): G2/mitotic-specific cyclin-B1
- CCNF (cyclin F): Cyclin-F
- CDK1 (cyclin dependent kinase 1): Cyclin-dependent kinase 1

Complex: CDK1-CCNB1-CCNF complex
Cdc2, cyclin B1 and cyclin F form a complex that exhibits histone H1 kinase activity.
Synonyms: CDC2-CCNB1-CCNF complex
Functions: cell cycle
